Pathogenesis of SjD
Possible involvement of Toll-like receptor 8-positive monocytes/macrophages in the pathogenesis of Sjögren’s disease. Lijing Yan, et al. Front Immunol. 2024;15(NA). PMC11560440, F4

Schematic model of the pathogenesis of SjD. Stimulation by antigens, such as self-derived RNA and viruses, triggers and activates the TLR8 signaling pathway in TLR8+ monocytes/macrophages. These TLR8+ monocytes/macrophages strongly express CD86 and induce T cell activation by binding CD28 on T cells. CD4+ Th cells are activated by antigen presentation through the MHC II pathway, whereas Naïve CD8+ T cells become effector CD8+ CTLs by antigen cross-presentation through the MHC I pathway. CD8+ CTLs cause apoptosis of salivary gland cells via their cytotoxicity. Some of the effector CD4+ T cells may help in the differentiation of B cells to plasma cells, which produce antibodies to the autoantigens, resulting in irreversible secretory dysfunction. TLR, Toll-like receptor; CD, cluster of differentiation; CTL, cytotoxic T lymphocytes; MHC, major histocompatibility complex; Th, T helper cells. Figure created with BioRender.com

Automatic matches of the figure's words to Homo sapiens gene names (unchecked): TLR8, CD4, CD86
